IVL (Homo sapiens): relations recorded in Comparative Toxicogenomics Database
Gene-to-gene relations here were derived automatically, often by joining two papers through a shared chemical. They need not mean that one gene acts on the other.

IVL has its expression controlled by ESR2 [PMID 14699072, 19059307]; IL13; IL1A; IL4; JAG1 [PMID 18633435]; MAP3K1; PRKCD; PRKCE; PRKCH; SOX2 [PMID 24736545]; TGFB1 [PMID 30165855].
IVL is affected by (-)-demecolcine [PMID 23649840]; 1-chloro-2,4-dinitrobenzene; 17beta-estradiol [PMID 28701262, 30165855]; 2,3,7,8-tetrachlorodibenzodioxine [PMID 37788135]; 2,3-dimethoxynaphthalene-1,4-dione [PMID 37788135]; 3H-1,2-dithiole-3-thione [PMID 10769631]; 8'-apo-beta,psi-caroten-8'-al [PMID 17034753]; 9-cis-retinoic acid [PMID 8853895, 17034753]; Arsenic [PMID 32525701]; Arsenic Trioxide [PMID 25419056]; CGP 52608 [PMID 28238834]; Ca ++ [PMID 10469331]; N(alpha)-methyl-L-tryptophan [PMID 31054353]; Nicotine [PMID 16011614]; Vincristine [PMID 23649840]; aflatoxin B1 [PMID 27153756]; all-trans-4-oxoretinoic acid [PMID 17034753]; all-trans-4-oxoretinol [PMID 17034753]; all-trans-retinoic acid [PMID 1318502, 8396608, 9716179, 16249480, 17034753, 17214633 and 1 more]; all-trans-retinol [PMID 17034753]; antimonite [PMID 32076005]; arotinoid acid [PMID 8853895]; arsenite(3-) [PMID 18633435, 32076005]; benzo[a]pyrene [PMID 27901495]; beta-carotene [PMID 17034753].
IVL is affected by beta-naphthoflavone [PMID 32151702]; bexarotene [PMID 8853895]; bis(2-chloroethyl) sulfide [PMID 21524694]; bisphenol A [PMID 28701262, 31601247]; cadmium dichloride [PMID 20006635, 30572105]; calcipotriol [PMID 7508215]; calcitriol [PMID 7508215, 8950452]; cortisol [PMID 32076005]; crocidolite asbestos [PMID 25351596]; curcumin [PMID 17148446]; dipotassium bis[mu-tartrato(4-)]diantimonate(2-) trihydrate [PMID 28713220]; formaldehyde [PMID 23649840, 27664576]; fulvestrant [PMID 28701262]; hemin [PMID 20006635]; hydroquinone [PMID 25240866, 31256213]; lasalocid [PMID 37788135]; lycopene [PMID 10769631]; methylparaben [PMID 17186576]; molybdate [PMID 7848924]; nickel atom [PMID 25583101]; oltipraz [PMID 10769631]; perillyl alcohol [PMID 10769631]; phorbol 13-acetate 12-myristate [PMID 10866668, 17148446]; polyphenol [PMID 10769631]; potassium chromate [PMID 20006635].
IVL is affected by raloxifene hydrochloride [PMID 14699072, 19059307]; silicon dioxide [PMID 25351596]; sodium arsenate [PMID 7848924, 11485391, 12727804, 20006635]; sodium arsenite [PMID 11485391, 12727804, 18572023, 19524636, 20006635, 28713220 and 1 more]; sodium dodecyl sulfate [PMID 25240866]; tamoxifen [PMID 14699072, 15590111, 19059307]; tungstate [PMID 7848924]; tyrphostin AG 1478 [PMID 18633435]; ursodeoxycholic acid [PMID 10769631].
IVL is in a complex with EP300; FOS; FOSL1; JUNB; RORA.